# IL6R+IL6ST
Organism: Homo sapiens

Ligands in cell-cell communication lists:
IL6 (Interleukin-6): listed by CellChatDB (via LIANA), CellChatDB v2, CellPhoneDB v5, Cellinker (via LIANA), ICELLNET (via LIANA), ICELLNET v2, LIANA consensus, OmniPath ligrecextra; IL6 signalling; secreted signaling; KEGG: hsa04060; Signaling by Interleukin; ligand-receptor; Cytokine: type 1; stimulation; PMID 9143707, 8293462, 3136546, 12829785, 14557255